A drug group

Class:
Anti-inflammatory
DG01985  Disease modifying anti-rheumatic drug (DMARD)
DG02020  JAK inhibitor

This drug group is Oclacitinib.
KEGG drug group DG02005

Members:
D10141  Oclacitinib (USAN)
D10142  Oclacitinib maleate (USAN)
